An enzyme

[Reaction]
* UDP-alpha-D-glucuronate + [protein]-3-O-(beta-D-galactosyl-(1->3)-beta-D-galactosyl-(1->4)-beta-D-xylosyl)-L-serine = UDP + [protein]-3-O-(beta-D-GlcA-(1->3)-beta-D-Gal-(1->3)-beta-D-Gal-(1->4)-beta-D-Xyl)-L-serine

[Reactions in KEGG]
* UDP-D-glucuronate + G00156 <=> UDP + G00157 (R05928)
* UDP-D-glucuronate + Thomsen-Friedenreich antigen <=> UDP + Glucuronylated core 1 glycans (linear) (R12482)
* UDP-glucuronate + 3-beta-D-Galactosyl-4-beta-D-galactosyl-O-beta-D-xylosylprotein <=> UDP + 3-beta-D-Glucuronosyl-3-beta-D-galactosyl-4-beta-D-galactosyl-O-beta-D-xylosylprotein (R04607)

[Substrates]
* UDP-alpha-D-glucuronate; [protein]-3-O-(beta-D-galactosyl-(1->3)-beta-D-galactosyl-(1->4)-beta-D-xylosyl)-L-serine

[Products]
* UDP; [protein]-3-O-(beta-D-GlcA-(1->3)-beta-D-Gal-(1->3)-beta-D-Gal-(1->4)-beta-D-Xyl)-L-serine

[Pathways]
* Mannose type O-glycan biosynthesis (map00515)
* Glycosaminoglycan biosynthesis - chondroitin sulfate / dermatan sulfate (map00532)
* Glycosaminoglycan biosynthesis - heparan sulfate / heparin (map00534)
* Metabolic pathways (map01100)

Name of this enzyme: galactosylgalactosylxylosylprotein 3-beta-glucuronosyltransferase
EC 2.4.1.135
Class: Transferases > Glycosyltransferases > Hexosyltransferases
Systematic name: UDP-alpha-D-glucuronate:[protein]-3-O-(beta-D-galactosyl-(1->3)-beta-D-galactosyl-(1->4)-beta-D-xylosyl)-L-serine D-glucuronosyltransferase (configuration-inverting)
Also called: glucuronosyltransferase I; uridine diphosphate glucuronic acid:acceptor glucuronosyltransferase; UDP-glucuronate:3-beta-D-galactosyl-4-beta-D-galactosyl-O-beta-D-xylosyl-protein D-glucuronosyltransferase; UDP-glucuronate:3-beta-D-galactosyl-4-beta-D-galactosyl-O-beta-D-xylosylprotein D-glucuronosyltransferase

[Comment]
* Involved in the biosynthesis of the linkage region of glycosaminoglycan chains as part of proteoglycan biosynthesis (chondroitin, dermatan and heparan sulfates). Requires Mn2+.

[Orthologs]
* galactosylgalactosylxylosylprotein 3-beta-glucuronosyltransferase 3 (B3GAT3, K10158): human B3GAT3
* galactosylgalactosylxylosylprotein 3-beta-glucuronosyltransferase 2 (B3GAT2, K10157): human B3GAT2
* beta-1,3-glucuronyltransferase S (GlcAT-S, K10812)
* galactosylgalactosylxylosylprotein 3-beta-glucuronosyltransferase 1 (B3GAT1, K00735): human B3GAT1
* beta-1,3-glucuronyltransferase P (GlcAT-P, K23840)

[History]
* EC 2.4.1.135 created 1984, modified 2002, modified 2016

[References]
* Helting T and Roden L. Biosynthesis of chondroitin sulfate. II. Glucuronosyl transfer in the formation of the carbohydrate-protein linkage region. J Biol Chem 244:2799-805 (1969) PMID:5770003
* Helting T. Biosynthesis of heparin. Solubilization and partial purification of uridine diphosphate glucuronic acid: acceptor glucuronosyltransferase from mouse mastocytoma. J Biol Chem 247:4327-32 (1972) PMID:4260846
* Kitagawa H et al. Molecular cloning and expression of glucuronyltransferase I involved in the biosynthesis of the glycosaminoglycan-protein linkage region of proteoglycans. J Biol Chem 273:6615-8 (1998) PMID:9506957
